Menaquinone biosynthesis in Actinobacillus pleuropneumoniae serotype 7 (strain AP76)

Class: Quinol/quinone metabolism

Member: 2-succinyl-5-enolpyruvyl-6-hydroxy-3-cyclohexene-1-carboxylate synthase, gene menD (APP7_1835), UniProt B3GZ01, EC 2.2.1.9
  isochorismate + 2-oxoglutarate + H(+) = 5-enolpyruvoyl-6-hydroxy-2-succinyl-cyclohex-3-ene-1-carboxylate + CO2 [RHEA:25593]
  Cofactors: Mg(2+), Mn(2+), thiamine diphosphate
  Function: Catalyzes the thiamine diphosphate-dependent decarboxylation of 2-oxoglutarate and the subsequent addition of the resulting succinic semialdehyde-thiamine pyrophosphate anion to isochorismate to yield 2-succinyl-5-enolpyruvyl-6-hydroxy-3-cyclohexene-1-carboxylate (SEPHCHC).
  Evidence for the pathway: by sequence model
